Reaction: 1,2-Diacyl-sn-glycerol(18:2(9Z,12Z)/20:5(5Z,8Z,11Z,14Z,17Z)) + Phosphatidylcholine(18:0/20:4(5Z,8Z,11Z,14Z)) = 1-18:0-2-lysophosphatidylcholine + Triacylglycerol (18:2(9Z,12Z)/20:5(5Z,8Z,11Z,14Z,17Z)/20:4(5Z,8Z,11Z,14Z))
Not balanced or not checked.
Compounds:
- 1,2-Diacyl-sn-glycerol(18:2(9Z,12Z)/20:5(5Z,8Z,11Z,14Z,17Z)) (MNXM1091559; biggM:12dgr182n6205n3)
- Phosphatidylcholine(18:0/20:4(5Z,8Z,11Z,14Z)) (MNXM1093758; biggM:pc180204n6)
- 1-18:0-2-lysophosphatidylcholine (MNXM1091651; biggM:1agpc180)
- Triacylglycerol (18:2(9Z,12Z)/20:5(5Z,8Z,11Z,14Z,17Z)/20:4(5Z,8Z,11Z,14Z)) (MNXM1094225; biggM:tag182n6205n3204n6)

The same reaction in each source database:
- BiGG: 1-18:0-2-lysophosphatidylcholine + Triacylglycerol (18:2(9Z,12Z)/20:5(5Z,8Z,11Z,14Z,17Z)/20:4(5Z,8Z,11Z,14Z)) = Phosphatidylcholine(18:0/20:4(5Z,8Z,11Z,14Z)) + 1,2-Diacyl-sn-glycerol(18:2(9Z,12Z)/20:5(5Z,8Z,11Z,14Z,17Z))

Names: Phospholipid: diacylglycerol acyltransferase (18:2(9Z,12Z)/20:5(5Z,8Z,11Z,14Z,17Z)/20:4(5Z,8Z,11Z,14Z))

Source identifiers: BiGG PLDAGAT_LNA_EPA_ARA_PC_4_c
MetaNetX MNXR161519
